USP17L15 (Homo sapiens): relations recorded in Comparative Toxicogenomics Database

USP17L15 is affected by 2-palmitoylglycerol [PMID 37199045]; Lactic Acid [PMID 30851411]; methylisothiazolinone [PMID 31629900].